OR8G5 (olfactory receptor, family 8, subfamily G, member 5)
Signalling relations curated in SPIKE. Organism: Homo sapiens.

Member of: Olfactory receptors-F8 (family)